NOX1: innate immunity interactions
Curated in InnateDB. Organism: Homo sapiens.

- CYBA physically associates with NOX1 (physical association). coimmunoprecipitation, aortic smooth muscle cell, PMID 15322091